Reaction class: N4x-N4y:*-P1b:C8x+C8x-C8x+C8x
KEGG reaction class RC00760 (atom-type changes at the reaction centre, the different atoms and the matched atoms)

Substrate-product pairs:
  Protein histidine / Protein N(tau)-phospho-L-histidine

Reactions:
  ATP + Protein histidine <=> ADP + Protein N(tau)-phospho-L-histidine (R02626)
  Protein N(tau)-phospho-L-histidine + H2O <=> Protein histidine + Orthophosphate (R11259)
